TRNA-queuosine biosynthesis in Xanthomonas oryzae pv. oryzae (strain PXO99A)

Class: tRNA modification

Member: NADPH-dependent 7-cyano-7-deazaguanine reductase, gene queF (PXO_03986), UniProt B2SKC6, EC 1.7.1.13
  7-aminomethyl-7-carbaguanine + 2 NADP(+) = 7-cyano-7-carbaguanine + 2 NADPH + 3 H(+) [RHEA:13409]
  Location: Cytoplasm
  Evidence for the pathway: by sequence model
Member: Queuine tRNA-ribosyltransferase, gene tgt (PXO_00525), UniProt B2SIN8, EC 2.4.2.29
  7-aminomethyl-7-carbaguanine + guanosine(34) in tRNA = 7-aminomethyl-7-carbaguanosine(34) in tRNA + guanine [RHEA:24104]
  Cofactors: Zn(2+)
  Function: Catalyzes the base-exchange of a guanine (G) residue with the queuine precursor 7-aminomethyl-7-deazaguanine (PreQ1) at position 34 (anticodon wobble position) in tRNAs with GU(N) anticodons (tRNA-Asp, -Asn, -His and -Tyr). Catalysis occurs through a double-displacement mechanism. The nucleophile active site attacks the C1' of nucleotide 34 to detach the guanine base from the RNA, forming a covalent enzyme-RNA intermediate. The proton acceptor active site deprotonates the incoming PreQ1, allowing a nucleophilic attack on the C1' of the ribose to form the product. After dissociation, two additional enzymatic reactions on the tRNA convert PreQ1 to queuine (Q), resulting in the hypermodified nucleoside queuosine (7-(((4,5-cis-dihydroxy-2-cyclopenten-1-yl)amino)methyl)-7-deazaguanosine).
  Evidence for the pathway: by sequence model
